atherosclerosis
Mus musculus, PhosphoSitePlus disease-associated sites

Proteins with decreased modification (1):
- Nos3 (nitric oxide synthase 3, endothelial cell): S1178-p decreased; PMID 17982133
